Text mining of the figure suggests these Homo sapiens genes: PIK3R4, MAPK1, MAPK12, PIK3CD, PIK3CA, PIK3R6, PIK3R5, AKT1, AKT2, AKT3, IGF1, PIK3R3, MAPK3, MAPK11, MAPK14, IK, MAPK13, PIK3CB, PIK3CG

Caption: Diagram representing the steady-state basal (top) and an acute IGF-I-dependent (bottom) regulation of IK and IK1 by MAPKs and PI3K in sham (left) and hypertrophied (right) cardiomyocytes. The thickness of the arrow stem reflects the relative preponderance of the signaling pathway on the channel. Filled arrowheads denote positive effects, whereas empty arrowheads denote negative effects.
Paper: Basal and IGF-I-dependent regulation of potassium channels by MAP kinases and PI3-kinase during eccentric cardiac hypertrophy. Leyla Y. Teos, et al. Am J Physiol Heart Circ Physiol. 2008 Nov;295(5):H1834-H1845. PMC2614587, F10
Pathway figure: Regulation of IK and IK1 by MAPKs and PI3K in sham and hypertrophied cardiomyocytes
